SPy1285 regulon
Streptococcus mitis B6, RegPrecise 3

Biological process: Transport
Regulator family: GntR/Others
Regulator locus tag: smi_0581
Regulog: SPy1285 - Streptococcaceae
Regulator type: Transcription factor
Regulation mode: repressor
Size: 6 genes in 2 operons
Method: comparative genomics reconstruction; positions are relative to the first gene's start codon

Regulated operons:
- SPy0836-SPy0837-SPy0838. Site: GTGTATTATATATCTAGTACAA at -153 (score 6.5). Genes: SPy0836 (smi_0839): Predicted ABC transporter, periplasmic protein; SPy0837 (smi_0840): Predicted ABC transporter, ATP-binding protein; SPy0838 (smi_0841): Predicted ABC transporter, permease protein.
- SPy1285-SPy1286-SPy1287. Site: TTGTATTATTTAATTAAGACAA at -46 (score 6.7). Genes: SPy1285 (smi_0581): Predicted transcriptional regulator, GntR family; SPy1286 (smi_0580): Predicted ABC transporter, ATP-binding protein 1; SPy1287 (smi_0579): Predicted ABC transporter, ATP-binding protein 2.
